INPPL1 (Homo sapiens): relations recorded in NCI Pathway Interaction Database
The pairs below are inferred automatically from reactions and complexes. Any citations are for those, not for the pair itself.

INPPL1 catalyses a step that follows the step catalysed by EFNA1 [PMID 1652056, 7556092, 7982920, 8052307, 8643691, 9029085 and 34 more]; EPHA2 [PMID 1652056, 7556092, 7982920, 8052307, 8643691, 9029085 and 34 more]; ESR1 [PMID 1374684, 1381348, 1652056, 2466336, 2833705, 7543144 and 164 more]; GNB1 [PMID 1374684, 1381348, 1652056, 2466336, 2833705, 7543144 and 164 more]; GNG2 [PMID 1374684, 1381348, 1652056, 2466336, 2833705, 7543144 and 164 more]; GRAP2 [PMID 1374684, 1381348, 1652056, 2466336, 2833705, 7543144 and 164 more]; IL2 [PMID 1652056, 7556092, 7982920, 8052307, 8643691, 9029085 and 34 more]; IL2RA [PMID 1652056, 7556092, 7982920, 8052307, 8643691, 9029085 and 34 more]; IL2RB [PMID 1652056, 7556092, 7982920, 8052307, 8643691, 9029085 and 34 more]; IL2RG [PMID 1652056, 7556092, 7982920, 8052307, 8643691, 9029085 and 34 more]; JAK1 [PMID 1652056, 7556092, 7982920, 8052307, 8643691, 9029085 and 34 more]; JAK3 [PMID 1652056, 7556092, 7982920, 8052307, 8643691, 9029085 and 34 more]; LAT [PMID 1652056, 7556092, 7982920, 8052307, 8643691, 9029085 and 34 more]; LCK [PMID 1374684, 1381348, 1652056, 2466336, 2833705, 7543144 and 164 more]; LCP2 [PMID 1652056, 7556092, 7982920, 8052307, 8643691, 9029085 and 34 more]; NHERF1 [PMID 1652056, 7556092, 7982920, 8052307, 8643691, 9029085 and 34 more]; NHERF2 [PMID 1652056, 7556092, 7982920, 8052307, 8643691, 9029085 and 34 more]; PDGFB [PMID 1374684, 1381348, 1652056, 2466336, 2833705, 7543144 and 164 more]; PDGFRB [PMID 1374684, 1381348, 1652056, 2466336, 2833705, 7543144 and 164 more]; PELP1 [PMID 1652056, 7556092, 7982920, 8052307, 8643691, 9029085 and 34 more]; PIK3CB [PMID 1374684, 1381348, 1652056, 2174051, 2466336, 2833705 and 171 more]; PIK3CG [PMID 1374684, 1381348, 1652056, 2174051, 2466336, 2833705 and 169 more]; PIK3R6 [PMID 1374684, 1381348, 1652056, 2466336, 2833705, 7543144 and 164 more]; PTEN [PMID 1652056, 7556092, 7982920, 8052307, 8643691, 9029085 and 34 more]; VAV1 [PMID 1372019, 1374684, 1381348, 1652056, 2466336, 2833705 and 169 more].
INPPL1 changes the state of DAPP1 [PMID 1374684, 1381348, 2466336, 2833705, 7543144, 7556092 and 131 more]; PLEKHA1 [PMID 7556092, 8643691, 8723348, 8769125, 9111325, 9660833 and 21 more]; PLEKHA2 [PMID 7556092, 8643691, 8723348, 8769125, 9111325, 9660833 and 21 more].